The Intertwined Roles of Transcription and Repair Proteins
The Intertwined Roles of Transcription and Repair Proteins. Yick W. Fong, et al. Mol Cell. ;52(3):291-302. PMC3919531, F1

Exogenous and endogenous genotoxic agents (top) generate a variety of DNA damage, such as single and double strand breaks (SSBs, DSBs), insertions and deletions (indels). Lesions are detected and repaired by four major DNA repair pathways: base excision repair (BER, A), nucleotide excision repair (NER, B), mismatch repair (MMR, C) and recombinational repair (D). Mechanisms of BER, NER and recombinational repair are depicted. For each pathway, factors discussed in this review are in colors.A. Removal of uracil from DNA by BER. Thymine DNA glycosylase (TDG) removes the nitrogenous base and generates an abasic site (*). Apurinic/apyrimidinic (AP) endonuclease finalizes the nucleotide removal and creates a nick in the sugar-phosphate backbone. Poly ADP-ribose polymerase 1 (PARP-1) senses the SSB and recruits DNA polymerase and ligase to fill in the gap.B. Removal of large bulky adducts by NER. Transcribing RNA polymerase II (Pol II) stalls at DNA lesions and triggers transcription-coupled NER (TCR). TCR is initiated by the recruitment of Cockayne syndrome proteins A and B (CSA, CSB) to the arrested polymerase. DNA damage on the non-transcribed regions of the genome is repaired by global genome NER (GGR) instead. DNA lesion is recognized by the repair complex comprising Xeroderma pigmentosum C (XPC), RAD23B and Centrin 2 (CETN2). Completion of TCR and GGR requires the recruitment of downstream NER factors (XPA, RPA, TFIIH, ERCC1-XPF, XPG). ERCC1-XPF and XPG endonucleases incise the damaged strand a few bases 5′ and 3′ to the DNA lesion, respectively. The gap is filled in by DNA polymerase and sealed by ligase.D. Removal of DSBs and inter-strand cross-links (ICL) by recombinational repair. 1. Repair of DSBs by non-homologous end joining (NHEJ). DSB sites are marked by Ataxia telangiectasia mutated (ATM) kinase-mediated phosphorylation of histone H2A variant X (γ-H2AX) (). Ku proteins direct the binding of the catalytic subunits of the DNA-dependent protein kinase (DNA-PKcs) to the exposed DNA ends. Autophosphorylation of DNA-PKcs facilitates DNA-ends processing and resealing.2. Repair of ICLs by Fanconi Anemia (FA), homologous recombination (HR) and NER pathways (see review ()). During S-phase, converging replication forks stall at ICLs and are sensed by FANCM protein, which recruits downstream FA proteins (FA core) and initiates ATR (ATM- and Rad3-related)-CHK1 checkpoint response. The FA core complex ubiquitinates FANCD2 and FANCI. This facilitates the recruitment of endonucleases (SLX4, XPF/ERCC1, MUS81/EME1) and resection of the lesion from one of the two cross-linked strands. Translesion DNA synthesis proceeds through the uncut strand, generating the template for the homologous recombination machinery (MRN, BRCA2, RAD51) to complete DNA replication across the nicked DNA strand. NER removes the remaining adducts.

Automatic matches of the figure's words to Homo sapiens gene names (unchecked): TDG, ATM, XPC, CETN2, RAD23B, H2AX, XPA, FANCD2, SLX4, ERCC1, FANCI, ATR, MUS81, EME1, PCNA, XRCC1, RAD51, BRCA2
